Reaction: H(+) (MNXM1) + ADP (MNXM40333) + Heptaglutamyl folate (THF) (MNXM5780) + phosphate (MNXM9) = Hexaglutamyl folate (THF) (MNXM3616) + ATP (MNXM3) + L-glutamate (MNXM741173)
Mass and charge balanced.
Compounds:
- H(+) (MNXM1; mnx:PROTON), H, charge 1, SMILES [H+]
- ADP (MNXM40333; chebi:456216), C10H12N5O10P2, charge -3, SMILES NC1=NC=NC2=C1N=CN2[C@@H]1O[C@H](COP(=O)([O-])OP(=O)([O-])[O-])[C@@H](O)[C@H]1O
- Heptaglutamyl folate (THF) (MNXM5780; biggM:7thf), C49H57N13O24, charge -8, SMILES NC1=NC2=C(NC(CNC3=CC=C(C(=O)N(C(=O)CCC(N)C(=O)[O-])[C@](C(=O)CCC(N)C(=O)[O-])(C(=O)OC(=O)CCC(N)C(=O)[O-])C(C(=O)CCC(N)C(=O)[O-])(C(=O)CCC(N)C(=O)[O-])C(C(=O)[O-])C(=O)CCC(N)C(=O)[O-])C=C3)CN2)C([O-])=N1
- phosphate (MNXM9; chebi:43474), HO4P, charge -2, SMILES [H]OP(=O)([O-])[O-]
- Hexaglutamyl folate (THF) (MNXM3616; biggM:6thf), C44H51N12O21, charge -7, SMILES NC1=NC2=C(NC(CNC3=CC=C(C(=O)N(C(=O)CCC(N)C(=O)[O-])[C@](C(=O)CCC(N)C(=O)[O-])(C(=O)OC(=O)CCC(N)C(=O)[O-])C(CC(=O)[O-])(C(=O)CCC(N)C(=O)[O-])C(=O)CCC(N)C(=O)[O-])C=C3)CN2)C([O-])=N1
- ATP (MNXM3; chebi:30616), C10H12N5O13P3, charge -4, SMILES NC1=NC=NC2=C1N=CN2[C@@H]1O[C@H](COP(=O)([O-])OP(=O)([O-])OP(=O)([O-])[O-])[C@@H](O)[C@H]1O
- L-glutamate (MNXM741173; chebi:29985), C5H8NO4, charge -1, SMILES [NH3+][C@@H](CCC(=O)[O-])C(=O)[O-]

The same reaction in each source database:
- BiGG: ADP C10H12N5O10P2 + H+ + Phosphate + Heptaglutamyl folate (THF) = ATP C10H12N5O13P3 + L-Glutamate + Hexaglutamyl folate  (THF)

Names: Folylpolyglutamate synthetase; Folylpolyglutamate synthetase, mitochondrial

Source identifiers: BiGG FPGS3, BiGG FPGS3m
MetaNetX MNXR99626
